Regulator: ECM
Type: stimulus
Organism: Homo sapiens
Identifier: SIGNOR-ST20

Targets:
- ECM (stimulus) up-regulates A1/b1 integrin (complex). PMID 30889378
- ECM (stimulus) up-regulates A10/b1 integrin (complex). PMID 30889378
- ECM (stimulus) up-regulates A11/b1 integrin (complex). PMID 30889378
- ECM (stimulus) up-regulates A2/b1 integrin (complex). PMID 30889378
- ECM (stimulus) up-regulates A3/b1 integrin (complex). PMID 30889378
- ECM (stimulus) up-regulates A4/b1 integrin (complex). PMID 30889378
- ECM (stimulus) up-regulates A4/b7 integrin (complex). PMID 30889378
- ECM (stimulus) up-regulates A5/b1 integrin (complex). PMID 30889378
- ECM (stimulus) up-regulates A6/b1 integrin (complex). PMID 30889378
- ECM (stimulus) up-regulates A6/b4 integrin (complex). PMID 30889378
- ECM (stimulus) up-regulates A8/b1 integrin (complex). PMID 30889378
- ECM (stimulus) up-regulates A9/b1 integrin (complex). PMID 30889378
- ECM (stimulus) up-regulates AD/b2 integrin (complex). PMID 30889378
- ECM (stimulus) up-regulates AE/b7 integrin (complex). PMID 30889378
- ECM (stimulus) up-regulates AL/b2 integrin (complex). PMID 30889378
- ECM (stimulus) up-regulates AM/b2 integrin (complex). PMID 30889378
- ECM (stimulus) up-regulates AX/b2 integrin (complex). PMID 30889378
- ECM (stimulus) up-regulates Av/b2 integrin (complex). PMID 30889378
- ECM (stimulus) up-regulates Av/b3 integrin (complex). PMID 30889378
- ECM (stimulus) up-regulates Av/b5 integrin (complex). PMID 30889378
- ECM (stimulus) up-regulates Av/b6 integrin (complex). PMID 30889378
- ECM (stimulus) up-regulates Av/b8 integrin (complex). PMID 30889378